# L-arginine,NADPH:oxygen oxidoreductase (nitric-oxide-forming)
KEGG reaction R00557

## Equation
2 L-Arginine + 4 Oxygen + 3 NADPH + 3 H+ <=> 2 Nitric oxide + 2 L-Citrulline + 3 NADP+ + 4 H2O

## Compounds
  H2O (C00001, H2O)
  NADPH (C00005, C21H30N7O17P3)
  NADP+ (C00006, C21H29N7O17P3)
  Oxygen (C00007, O2)
  L-Arginine (C00062, C6H14N4O2)
  H+ (C00080, H)
  L-Citrulline (C00327, C6H13N3O3)
  Nitric oxide (C00533, NO)

## Substrate-product pairs
  NADPH / NADP+ (RC00001)
  L-Arginine / L-Citrulline (RC00177)

## Pathways
  Arginine biosynthesis (map00220)
  Metabolic pathways (map01100)
  Biosynthesis of secondary metabolites (map01110)

## Enzymes
  nitric-oxide synthase (NADPH) (EC 1.14.13.39)

## Orthologs
  nitric-oxide synthase, brain (NOS1, K13240): human NOS1
  nitric-oxide synthase, inducible (NOS2, K13241): human NOS2
  nitric-oxide synthase, endothelial (NOS3, K13242): human NOS3
  nitric oxide-associated protein 1, plant (NOA1, K13427): Arabidopsis NOA1

## Comment
  multi-step reaction (see R00558+R00111)
  NADH (see R10106)

## Cross-references
  RHEA: 19900
